MNXR200191: reaction in the MetaNetX namespace

Reaction: 2 5'-deoxyadenosine + a parallel glycerol dibiphytanyl glycerol tetraether phospholipid + 2 L-methionine + Acceptor = 2 S-adenosyl-L-methionine + a parallel glycerol trialkyl glycerol tetraether phospholipid + a reduced two electron carrier
Not balanced or not checked.

The same reaction in each source database:
- MetaCyc RXN-23653: a parallel glycerol trialkyl glycerol tetraether phospholipid + 2 S-adenosyl-L-methionine + a reduced two electron carrier => a parallel glycerol dibiphytanyl glycerol tetraether phospholipid + 2 L-methionine + 2 5'-deoxyadenosine + 2 H+ + an oxidized electron carrier
